csgalnact1a (ZFIN:ZDB-GENE-121129-1)
GO-CAM causal activity model. Organism: Danio rerio.

Annotated activities:
- csgalnact1a acts causally upstream of or within chondroitin sulfate proteoglycan biosynthetic process [genetic interaction: PMID 22869369]
- csgalnact1a acts causally upstream of or within heparan sulfate proteoglycan biosynthetic process [genetic interaction: PMID 22869369]